Protein: PFKFB3 (6-phosphofructo-2-kinase/fructose-2,6-biphosphatase 3)
Organism: Homo sapiens
Source: PhosphoSitePlus regulatory sites
Protein type: Carbohydrate Metabolism - fructose and mannose; EC 2.7.1.105; EC 3.1.3.46; KINASE; Kinase, other; Motility/polarity/chemotaxis; PHOSPHATASE; Phosphatase (non-protein)
UniProt: Q16875

Modified sites with a known effect (6):
- Y194 phosphorylation: FMKRISCyEASYQPL | domain 6PF2K | function: enzymatic activity, induced | process: carcinogenesis, induced; cell motility, induced; cell growth, induced | PMID 32209481
- S269 phosphorylation: QGRIGGDsGLSSRGK | domain His_Phos_1 | function: protein degradation; enzymatic activity, inhibited | PMID 27585591
- S461 phosphorylation: NPLMRRNsVTPLASP | function: molecular association, regulation; intracellular localization; phosphorylation; enzymatic activity, induced | process: carcinogenesis, induced; cell motility, induced; cell growth, induced; apoptosis, inhibited; transcription, induced; signaling pathway regulation | protein binding: KPNA1 (induced); HIF1A (induced) | note: regulates the YAP/TAZ pathway | PMID 16115917; 23548149; 35072776; 35707221; 35804016
- T463 phosphorylation: LMRRNSVtPLASPEP | process: cell growth, induced | note: CDK6 phosphorylation of PFKFB3 may regulate glucose metabolism and be involved in breast cancer | PMID 29967256
- S467 phosphorylation: NSVTPLAsPEPTKKP | process: cell growth, induced | note: CDK6 phosphorylation of PFKFB3 may regulate glucose metabolism and be involved in breast cancer | PMID 29967256
- S478 phosphorylation: TKKPRINsFEEHVAS | function: protein stabilization; ubiquitination; enzymatic activity, induced | process: carcinogenesis, induced; cell motility, induced; cell growth, induced | note: promotes glycolysis and Paclitaxel resistance; inhibits ubiquitination | PMID 33931981
